Enzyme: limit dextrin alpha-1,6-maltotetraose-hydrolase
EC 3.2.1.196
Class: Hydrolases > Glycosylases > Glycosidases, i.e. enzymes that hydrolyse O- and S-glycosyl compounds
Systematic name: glycogen phosphorylase-limit dextrin maltotetraose-hydrolase
Also called: glgX (gene name); glycogen debranching enzyme (ambiguous)

Reaction:
Hydrolysis of (1->6)-alpha-D-glucosidic linkages to branches with degrees of polymerization of three or four glucose residues in limit dextrin.

Comment:
This bacterial enzyme catalyses a reaction similar to EC 3.2.1.33, amylo-alpha-1,6-glucosidase (one of the activities of the eukaryotic glycogen debranching enzyme). However, while EC 3.2.1.33 removes single glucose residues linked by 1,6-alpha-linkage, and thus requires the additional activity of 4-alpha-glucanotransferase (EC 2.4.1.25) to act on limit dextrins formed by glycogen phosphorylase (EC 2.4.1.1), this enzyme removes maltotriose and maltotetraose chains that are attached by 1,6-alpha-linkage to the limit dextrin main chain, generating a debranched limit dextrin without a need for another enzyme.

Orthologs:
glycogen debranching enzyme (glgX, K02438): E. coli glgX

History:
EC 3.2.1.196 created 2016

References:
Jeanningros R et al. Purification and properties of a debranching enzyme from Escherichia coli. Biochim Biophys Acta 438:186-99 (1976) PMID:779849
Dauvillee D et al. Role of the Escherichia coli glgX gene in glycogen metabolism. J Bacteriol 187:1465-73 (2005) PMID:15687211
Song HN et al. Structural rationale for the short branched substrate specificity of the glycogen debranching enzyme GlgX. Proteins 78:1847-55 (2010) PMID:20187119
